ARHGEF11: pathway-derived functional interactions
Reactome functional interaction network. Organism: Homo sapiens.

ARHGEF11 acts on [activation, catalysis] RHOA.
ARHGEF11 acts on [catalysis] RAC1, RHOB, RHOC.
ARHGEF11 is functionally linked, without direction, to [same complex, shared input] ERBB2, PLXNB1, RND1, SEMA4D.
ARHGEF11 is functionally linked, without direction, to [same reaction] PTK2.